Amino Acids (Asparagine, Glutamine) in Methanothermobacter marburgensis str. Marburg
Subsystem of Casini2022 - Methanothermobacter marburgensis Marburg (BioModels MODEL2211290003), a genome-scale metabolic model of Methanothermobacter marburgensis str. Marburg. It holds 1 reaction and 2 genes.

1. Aspartate transaminase, EC 2.6.1.1
   L-Glutamate + Oxaloacetate <=> 2-Oxoglutarate + L-Aspartate  (cytosol)
   Genes: ISG34_02300 or ISG34_01345

Genes: ISG34_02300, ISG34_01345